Rosuvastatin Calcium
Homo sapiens, Comparative Toxicogenomics Database, MeSH D000068718

Rosuvastatin Calcium results in decreased expression of mRNA:
- ABCA1, ABCG1, CREB5, IL18RAP, KCNJ15, ORM1, PI3, VNN3P (PMID 18192897)

Rosuvastatin Calcium results in increased expression of mRNA:
- GPR183, GZMK (PMID 18192897)
- GCLC (PMID 18154958)

Rosuvastatin Calcium results in increased activity of protein:
- ABCG2 (PMID 30083819)
- CASP3 (PMID 21478229)

Rosuvastatin Calcium results in decreased expression of protein:
- APOB (PMID 15539964)
- BCL2 (PMID 20852871)

Rosuvastatin Calcium results in increased expression of protein:
- APOA1 (PMID 12767421)

Rosuvastatin Calcium results in decreased activity of protein:
- KCNH2 (PMID 28551711)

Interactions in context:
- Lipopolysaccharides inhibits the reaction [Rosuvastatin Calcium results in decreased expression of ABCA1 mRNA] (PMID 18192897)
- Rosuvastatin Calcium inhibits the reaction [ABCB11 protein affects the import of Taurocholic Acid] (PMID 15901796)
- ABCC2 protein binds to and results in increased uptake of Rosuvastatin Calcium analog (PMID 23562342)
- Rosuvastatin Calcium analog inhibits the reaction [ABCC2 protein binds to and results in increased uptake of 5(6)-carboxy-2',7'-dichlorofluorescein] (PMID 23562342)
- Niacin promotes the reaction [Rosuvastatin Calcium results in increased expression of APOA1 protein] (PMID 12767421, 15539964)
- Rosuvastatin Calcium inhibits the reaction [CRP protein results in decreased expression of NOS3] (PMID 21562509)
- [Tetradecanoylphorbol Acetate co-treated with Rosuvastatin Calcium] results in increased expression of GCLC mRNA (PMID 18154958)
- Lipopolysaccharides inhibits the reaction [Rosuvastatin Calcium results in increased expression of GPR183 mRNA] (PMID 18192897)
- Lipopolysaccharides inhibits the reaction [Rosuvastatin Calcium results in increased expression of GZMK mRNA] (PMID 18192897)
- Lipopolysaccharides inhibits the reaction [Rosuvastatin Calcium results in decreased expression of IL18RAP mRNA] (PMID 18192897)
- Rosuvastatin Calcium results in increased phosphorylation of and results in increased activity of NOS3 protein (PMID 18162361)
- Lipopolysaccharides inhibits the reaction [Rosuvastatin Calcium results in decreased expression of ORM1 mRNA] (PMID 18192897)
- diosmetin inhibits the reaction [SLCO1A2 protein results in increased uptake of Rosuvastatin Calcium] (PMID 28867436)
- SLCO1A2 protein results in increased uptake of Rosuvastatin Calcium (PMID 28867436)
- Fusidic Acid inhibits the reaction [SLCO1B1 protein results in increased uptake of Rosuvastatin Calcium] (PMID 26888941)
- Rifampin inhibits the reaction [SLCO1B1 protein results in increased uptake of and results in increased susceptibility to Rosuvastatin Calcium] (PMID 23564645)
- SLCO1B1 protein results in increased uptake of and results in increased susceptibility to Rosuvastatin Calcium (PMID 23564645)
- SLCO1B1 protein results in increased uptake of Rosuvastatin Calcium (PMID 26888941, 31299240)
- Fusidic Acid inhibits the reaction [SLCO1B3 protein results in increased uptake of Rosuvastatin Calcium] (PMID 26888941)
- SLCO1B3 protein results in increased uptake of Rosuvastatin Calcium (PMID 26888941, 31299240)
- Rutin promotes the reaction [SLCO2B1 protein results in increased uptake of Rosuvastatin Calcium] (PMID 24285294)
- SLCO2B1 protein results in increased uptake of Rosuvastatin Calcium (PMID 24285294)

Effects on cell and tissue processes:
- Rosuvastatin Calcium results in increased apoptotic DNA fragmentation, in Thyroid Gland, Cell Line, Tumor (PMID 21478229)
- [Rosuvastatin Calcium results in decreased expression of BCL2 protein] which results in increased apoptotic process, in CD4-Positive T-Lymphocytes (PMID 20852871)
- Rosuvastatin Calcium results in increased apoptotic process, in CD4-Positive T-Lymphocytes (PMID 20852871)
- Rosuvastatin Calcium results in increased apoptotic process, in Thyroid Gland, Cell Line, Tumor (PMID 21478229)
- Rosuvastatin Calcium affects autophagy, in Thyroid Gland, Cell Line, Tumor (PMID 21478229)
- Rosuvastatin Calcium results in decreased cell cycle, in Thyroid Gland, Cell Line, Tumor (PMID 21478229)
- Rosuvastatin Calcium results in decreased cell death, in Human Umbilical Vein Endothelial Cells, Cells, Cultured (PMID 18162361)
- Rosuvastatin Calcium results in increased positive regulation of cell death, in Liver, Cell Line, Tumor (PMID 25578243)
- Rosuvastatin Calcium results in increased positive regulation of cell death, in Myoblasts, Skeletal, Cell Line, Tumor (PMID 25578243)
- Rosuvastatin Calcium inhibits the reaction [CRP protein results in increased regulation of blood pressure], in Blood Vessels (PMID 21562509)
- Rosuvastatin Calcium inhibits the reaction [Tetradecanoylphorbol Acetate results in increased response to oxidative stress], in HL-60 Cells (PMID 18154958)
- Rosuvastatin Calcium results in decreased response to oxidative stress, in Plasma (PMID 16487219)
